Metabolic–immune interactions of the Trp–Kyn pathway in head and neck squamous cell carcinoma (HNSCC)
Spatially resolved tryptophan–kynurenine niches in HNSCC: immunometabolic microdomains and therapeutic implications. Wanchen Ning, et al. Front Immunol. 2026 Jan 28;17(NA). PMC12891070, F1

Metabolic–immune interactions of the Trp–Kyn pathway in head and neck squamous cell carcinoma (HNSCC). Activation of IDO1 and TDO2 depletes tryptophan and increases kynurenine, leading to T-cell exhaustion, regulatory T-cell expansion, dendritic cell dysfunction, and MDSC recruitment. Combined inhibition of IDO1/TDO2 and AhR, together with checkpoint blockade, may restore anti-tumor immunity

Automatic matches of the figure's words to Homo sapiens gene names (unchecked): STAT3, IDO1, TDO2, AHR
